Caption: A combination of gene knockout, heterologous gene expression, and precursor feeding experiments allowed the production of several novel compounds in Streptomyces venezuelae. See text for details.
Paper: Enzymatic Synthesis of TDP-deoxysugars. Jessica White-Phillip, et al. Methods Enzymol. ;459:521-544. PMC2776076, SF5
Pathway figure: Enzymatic Synthesis of TDP-deoxysugars
